MNXR176229: protein-S-thiocysteine:polymeric sulfur sulfurtransferase

Reaction: SoxZY-Proteins = SoxZY-S-Thiocysteine
Not balanced or not checked.
Compounds:
- SoxZY-Proteins (MNXM681520; seedM:cpd28182)
- SoxZY-S-Thiocysteine (MNXM681521; seedM:cpd28183)

The same reaction in each source database:
- ModelSEED rxn22268 (protein-S-thiocysteine:polymeric sulfur sulfurtransferase; RXN-11955.c): SoxZY-S-Thiocysteine = SoxZY-Proteins
